A glycan

Properties:
  Mass: 510.3
  Composition: (Kdo)1 (Lgro-manHep)1 (P)1

This glycan is (Kdo)1 (Lgro-manHep)1 (P)1.
KEGG glycan G10079

Cross-references:
  CCSD
  GlyTouCan: G83495NS
  JCGGDB: JCGG-STR015149
